MGMT (O-6-methylguanine-DNA methyltransferase)
Signalling relations curated in SPIKE. Organism: Homo sapiens.

Downstream: MGMT inhibits (-) Damaged DNA bases by demethylation [Hegde 2010, PMID 20714778]
Interacts with: UBA1 (IP) [PMID 16713569]